OVARY_PLACENTA
Arabidopsis thaliana, PlantGSEA

PO:0020001 ovary placenta

Authors: TAIR workers
Collection: PO

Genes (11):
- NUB (C2H2 and C2HC zinc fingers superfamily protein)
- ATU2AF35A (U2 snRNP auxiliary factor small subunit)
- ARF6 (auxin response factor 6)
- REM22 (AP2/B3-like transcriptional factor family protein)
- ARF8 (auxin response factor 8)
- GRP2 (glycine rich protein 2)
- AMY2 (alpha-amylase-like 2)
- U2AF35B (Zinc finger C-x8-C-x5-C-x3-H type family protein)
- AGF2 (AT-hook protein of GA feedback 2)
- GA3OX1 (gibberellin 3-oxidase 1)
- AMY1 (alpha-amylase-like protein)
